HNF4A Downregulation Drives Hepatocellular Carcinoma Proliferation and Genomic Instability: Downregulation of HNF4A promotes HCC progression through key molecular pathways
Hepatocyte nuclear factor 4-Alpha: a key regulator in liver carcinogenesis. Hayam Hamdy, et al. Cell Oncol (Dordr). 2025 May 20;48(4). PMC12238214, F5

HNF4α Downregulation Drives Hepatocellular Carcinoma Proliferation and Genomic Instability: Downregulation of HNF4α promotes HCC progression through key molecular pathways. Reduced HNF4α leads to increased c-MYC activation, which suppresses p21 and subsequently elevates Cyclin D1, driving cell cycle progression and HCC proliferation. Additionally, increased Cyclin F expression due to HNF4α loss contributes to genomic instability. Both pathways converge to promote HCC proliferation. The red arrows indicate downregulation, while green arrows indicate upregulation. Created with BioRender (BioRender.com)

Possible Homo sapiens genes, matched automatically to the figure's text: HNF4A, CCNF, CCND1, NDUFA13
